di-(9Z)-octadecenoylglycerol + H2O = (9Z-octadecenoyl)-glycerol + (9Z)-octadecenoate + H(+)
Rhea reaction RHEA:47868

Left side:
- di-(9Z)-octadecenoylglycerol [dioleoylglycerol]: CHEBI:75945; formula C39H72O5, charge 0; SMILES [1*]OCC(COC(=O)CCCCCCC/C=C\CCCCCCCC)O[2*]
- H2O [water]: CHEBI:15377; formula H2O, charge 0; SMILES O
Right side:
- (9Z-octadecenoyl)-glycerol [monooleoylglycerol]: CHEBI:75937; formula C21H40O4, charge 0; SMILES *OCC(CO)O*
- (9Z)-octadecenoate [oleate]: CHEBI:30823; formula C18H33O2, charge -1; SMILES CCCCCCCC/C=C\CCCCCCCC(=O)[O-]
- H(+) [hydron]: CHEBI:15378; formula H, charge 1; SMILES [H+]
Reaction SMILES (left to right): [1*]OCC(COC(=O)CCCCCCC/C=C\CCCCCCCC)O[2*].[H]O[H]>>*OCC(CO)O*.CCCCCCCC/C=C\CCCCCCCC(=O)[O-].[H+]
Status: approved, chemically balanced.
Gene Ontology function: GO:0120516 diacylglycerol lipase activity
Specific form of: a diacylglycerol + H2O = a monoacylglycerol + a fatty acid + H(+) (RHEA:32731)
General form of 4 reaction(s):
- 2,3-di-(9Z)-octadecenoyl-sn-glycerol + H2O = 2-(9Z-octadecenoyl)-glycerol + (9Z)-octadecenoate + H(+) (RHEA:38383)
- 1,2-di-(9Z-octadecenoyl)-glycerol + H2O = (9Z-octadecenoyl)-glycerol + (9Z)-octadecenoate + H(+) (RHEA:38455)
- 1,2-di-(9Z-octadecenoyl)-sn-glycerol + H2O = (9Z-octadecenoyl)-glycerol + (9Z)-octadecenoate + H(+) (RHEA:39935)
- 2,3-di-(9Z)-octadecenoyl-sn-glycerol + H2O = 3-(9Z-octadecenoyl)-sn-glycerol + (9Z)-octadecenoate + H(+) (RHEA:42604)

Enzymes curated in Swiss-Prot (11 proteins, 8 organisms):
- Homo sapiens (Human): DDHD2, Triacylglycerol hydrolase DDHD2 (O94830; physiological direction left-to-right; by similarity); PNLIPRP2, Pancreatic lipase-related protein 2 (P54317; physiological direction left-to-right; experimental; PMID:21865348)
- Mus musculus (Mouse): Pnliprp2, Pancreatic lipase-related protein 2 (P17892; physiological direction left-to-right; by similarity); Ddhd2, Triacylglycerol hydrolase DDHD2 (Q80Y98; physiological direction left-to-right; experimental; PMID:25267624, PMID:37832604)
- Saccharomyces cerevisiae (strain ATCC 204508 / S288c) (Baker's yeast): TGL3, Triacylglycerol lipase 3 (P40308; physiological direction left-to-right; experimental; PMID:16267052); TGL2, Triacylglycerol lipase 2 (P54857; physiological direction left-to-right; experimental; PMID:19959834)
- Bos taurus (Bovine): PNLIPRP2, Pancreatic lipase-related protein 2 (A5PK46; physiological direction left-to-right; by similarity)
- Cavia porcellus (Guinea pig): PNLIPRP2, Pancreatic lipase-related protein 2 (P81139; physiological direction left-to-right; by similarity)
- Myocastor coypus (Coypu) (Mus coypus): PNLIPRP2, Pancreatic lipase-related protein 2 (Q64424; physiological direction left-to-right; by similarity)
- Rattus norvegicus (Rat): Pnliprp2, Pancreatic lipase-related protein 2 (P54318; physiological direction left-to-right; by similarity)
- Sus scrofa (Pig): PNLIPRP2, Pancreatic lipase-related protein 2 (D7EZN2; physiological direction left-to-right; by similarity)

Literature: PMID:16267052, PMID:19959834, PMID:21865348
